Left side:
- L-phenylalanine [L-phenylalanine zwitterion]: CHEBI:58095; formula C9H11NO2, charge 0; SMILES [NH3+][C@@H](Cc1ccccc1)C(=O)[O-]
- reduced [NADPH--hemoprotein reductase]: GENERIC:11964; reactive part FMNH2 (CHEBI:57618)
- O2 [dioxygen]: CHEBI:15379; formula O2, charge 0; SMILES O=O
Right side:
- N-hydroxy-L-phenylalanine [N-hydroxy-L-phenylalaninate]: CHEBI:58726; formula C9H10NO3, charge -1; SMILES O=C([O-])[C@H](Cc1ccccc1)NO
- oxidized [NADPH--hemoprotein reductase]: GENERIC:11965; reactive part FMN (CHEBI:58210)
- H2O [water]: CHEBI:15377; formula H2O, charge 0; SMILES O
- 2 x H(+) [hydron]: CHEBI:15378; formula H, charge 1; SMILES [H+]
Reaction SMILES (left to right): [NH3+][C@@H](CC1=CC=CC=C1)C(=O)[O-].CC1=C(C)C=C2C(=C1)NC1=C(NC(=O)NC1=O)N2C[C@H](O)[C@H](O)[C@H](O)COP(=O)([O-])[O-].O=O>>O=C([O-])[C@H](CC1=CC=CC=C1)NO.CC1=C(C)C=C2C(=C1)/N=C1/C(=O)[N-]C(=O)N=C1N2C[C@H](O)[C@H](O)[C@H](O)COP(=O)([O-])[O-].[H]O[H].[H+].[H+]
Status: approved, chemically balanced.

Literature: PMID:25015725, PMID:10799553

These participants make up RHEA:24992: L-phenylalanine + reduced [NADPH--hemoprotein reductase] + O2 = N-hydroxy-L-phenylalanine + oxidized [NADPH--hemoprotein reductase] + H2O + 2 H(+)
Cross-references: MetaCyc RXN-12066; KEGG R09579
Comment: RHEA:24992 part of RHEA:33263
